Reaction: H+ + NADPH + O2 + 4-Fluoroacetophenone <-> H2O + NADP+ + 4-Fluorophenyl acetate (SABIO-RK)
MetaNetX Reaction: MNXR131232

Pseudomonas fluorescens: 4-hydroxyacetophenone monooxygenase (EC 1.14.13.84), hapE (Q93TJ5). Source: 4-Hydroxyacetophenone monooxygenase from Pseudomonas fluorescens ACB. A novel flavoprotein catalyzing Baeyer-Villiger oxidation of aromatic compounds (PMID 11322873).
  4-Fluoroacetophenone + H+ + O2 + NADPH => NADP+ + H2O + 4-Fluorophenyl acetate; cofactor FAD; pH 8, 30 °C; Km(4-Fluoroacetophenone) 0.00104 ± 0.000301 M, kcat 0.6 ± 0.1 s^-1, concentration(unknown compound) 5e-08 to 1e-07 M, concentration(NADPH) 0.00025 M, kcat/Km(4-Fluoroacetophenone) 600 M^-1 s^-1, concentration(4-Fluoroacetophenone) 2e-06 to 0.005 M